Diagram depicting kinase pathways activated by gp120
HIV Glycoprotein Gp120 Impairs Fast Axonal Transport by Activating Tak1 Signaling Pathways. Sarah H. Berth, et al. ASN Neuro. 2016 Nov-Dec;8(6):1759091416679073. PMC5119683, F7

Diagram depicting kinase pathways activated by gp120. The use of pharmacological inhibitors in axonal transport studies here delineated novel signaling pathways by which gp120 impairs FAT. Gp120 was found to activate, directly or indirectly (dotted line) the MAP3K Tak1. Tak1 in turn activates at least two independent signaling pathways. In one pathway, Tak1 activates the IKK complex through a mechanism that requires PP1 activity and leads to activation of IKK-2. How IKK-2 inhibits FAT is currently unknown and depicted by the dotted line. In the second pathway, Tak1 activates canonical MAP2Ks which in turn, promote activation of both p38 MAPK and JNK. Both p38 MAPK and JNK are known to phosphorylate kinesin to inhibit FAT. (5 Z)-7-Oxozeaenol: Tak-1 inhibitor. DVD peptide blocks conserved docking domains to inhibit certain MAP3K's. Okadaic acid inhibits serine or threonine phosphatases. I-2: specific inhibitor of the serine or threonine phosphatase PP1. Inhibitor XII: a specific inhibitor of IKK-2. MW069A: a specific inhibitor of p38 MAPK. SP600125: a specific inhibitor of JNK. SB203580: an inhibitor of p38 MAPK and JNK3.
